Organism: Homo sapiens

Receptors in cell-cell communication lists:
- GNRHR (Gonadotropin-releasing hormone receptor): listed by CellCall (via LIANA), CellPhoneDB (via LIANA), CellPhoneDB v5, CellTalkDB, Cellinker (via LIANA), ConnectomeDB2025, Guide to Pharmacology (via LIANA), LIANA consensus, LRdb, NicheNet v1, NicheNet v2, OmniPath ligrecextra, Pavlicev 2017, Ramilowski 2015, connectomeDB2020, iTALK; Signaling by Progonadoliberin; ligand-receptor; secreted ligand; literature supported; stimulation; PMID 17942747, 17452338, 19638591
- GNRHR2 (Putative gonadotropin-releasing hormone II receptor): listed by CellPhoneDB v5, NicheNet v2, OmniPath ligrecextra, Pavlicev 2017; Signaling by Progonadoliberin; ligand-receptor; PMID 11889221

Ligand: GNRH2
Protein name: Progonadoliberin-2